3-O-{beta-D-galactosyl-(1->3)-[6-O-sulfo-N-acetyl-beta-D-glucosaminyl-(1->6)]-N-acetyl-alpha-D-galactosaminyl}-L-threonyl-[protein] (cpd43170) in ModelSEED biochemistry

Formed in:
- 3-phosphoadenylylsulfate + 3-O-{beta-D-galactosyl-(1->3)-[N-acetyl-beta-D-glucosaminyl-(1->6)]-N-acetyl-alpha-D-galactosaminyl}-L-threonyl-[protein] <=> Adenosine 3-5-bisphosphate + H+ + 3-O-{beta-D-galactosyl-(1->3)-[6-O-sulfo-N-acetyl-beta-D-glucosaminyl-(1->6)]-N-acetyl-alpha-D-galactosaminyl}-L-threonyl-[protein] (rxn56415)
Consumed in:
- UDP-D-galactopyranose + 3-O-{beta-D-galactosyl-(1->3)-[6-O-sulfo-N-acetyl-beta-D-glucosaminyl-(1->6)]-N-acetyl-alpha-D-galactosaminyl}-L-threonyl-[protein] <=> UDP + H+ + 3-O-{beta-D-galactosyl-(1->3)-[beta-D-galactosyl-(1->4)-6-O-sulfo-N-acetyl-beta-D-glucosaminyl-(1->6)]-N-acetyl-alpha-D-galactosaminyl}-L-threonyl-[protein] (rxn56417)